3,5-didehydroshikimate (cpd23727) in ModelSEED biochemistry

formula C7H5O5, charge -1, mass 170.0; SMILES O=C([O-])C1=CC(=O)[C@@H](O)C(=O)C1; InChIKey MTNXHXKXYFWIRI-ZCFIWIBFSA-M

Synonyms: 3,5-didehydroshikimic acid

MetaCyc CPD-13085

Formed in:
- NADP + 3-Dehydroshikimate <=> NADPH + H+ + 3,5-didehydroshikimate (rxn22448)
Consumed in:
- 3,5-didehydroshikimate => Gallate (rxn22450)